3-methylcytosine
Homo sapiens, Comparative Toxicogenomics Database, MeSH C036386

Effects on cell and tissue processes:
- [ALKBH2 protein results in increased DNA dealkylation involved in DNA repair] which results in decreased abundance of 3-methylcytosine (PMID 26919079)
- [ALKBH3 protein results in increased DNA dealkylation involved in DNA repair] which results in decreased abundance of 3-methylcytosine (PMID 26919079)
- [Ellagic Acid results in decreased DNA dealkylation involved in DNA repair] which results in increased abundance of 3-methylcytosine, in Cell-Free System (PMID 31088072)
- [Gallic Acid results in decreased DNA dealkylation involved in DNA repair] which results in increased abundance of 3-methylcytosine, in Cell-Free System (PMID 31088072)
- [ginnalin A results in decreased DNA dealkylation involved in DNA repair] which results in increased abundance of 3-methylcytosine, in Cell-Free System (PMID 31088072)
- [Hydrolyzable Tannins results in decreased DNA dealkylation involved in DNA repair] which results in increased abundance of 3-methylcytosine, in Cell-Free System (PMID 31088072)
- [pentagalloylglucose results in decreased DNA dealkylation involved in DNA repair] which results in increased abundance of 3-methylcytosine, in Cell-Free System (PMID 31088072)
- [punicalagin results in decreased DNA dealkylation involved in DNA repair] which results in increased abundance of 3-methylcytosine, in Cell-Free System (PMID 31088072)
- [rhein results in decreased DNA dealkylation involved in DNA repair] which results in increased abundance of 3-methylcytosine, in Cell-Free System (PMID 31088072)
